# (Gal)3 (GlcNAc)5 (Man)3 (Neu5Ac)1 (Asn)1
KEGG glycan G10745

Properties
- Mass: 2280.1 (Asn)
- Composition: (Gal)3 (GlcNAc)5 (Man)3 (Neu5Ac)1 (Asn)1

Cross-references
- CCSD
- GlyTouCan: G84376FR
- JCGGDB: JCGG-STR000513
